EIF5A hypusination in Kluyveromyces lactis (strain ATCC 8585 / CBS 2359 / DSM 70799 / NBRC 1267 / NRRL Y-1140 / WM37) (Yeast) (Candida sphaerica)

Class: Protein modification

Member: Deoxyhypusine synthase, gene DYS1 (KLLA0E12727g), UniProt Q6CNG7, EC 2.5.1.46
  [eIF5A protein]-L-lysine + spermidine = [eIF5A protein]-deoxyhypusine + propane-1,3-diamine [RHEA:33299]
  Cofactors: NAD(+)
  Function: Catalyzes the NAD-dependent oxidative cleavage of spermidine and the subsequent transfer of the butylamine moiety of spermidine to the epsilon-amino group of a specific lysine residue of the eIF-5A precursor protein to form the intermediate deoxyhypusine residue.
Member: Deoxyhypusine hydroxylase, gene LIA1 (KLLA0B14080g), UniProt Q6CV81, EC 1.14.99.29
  [eIF5A protein]-deoxyhypusine + AH2 + O2 = [eIF5A protein]-hypusine + A + H2O [RHEA:14101]
  Cofactors: Fe(2+)
  Location: Cytoplasm. Nucleus
  Function: Catalyzes the hydroxylation of the N(6)-(4-aminobutyl)-L-lysine intermediate to form hypusine, an essential post-translational modification only found in mature eIF-5A factor.
  Evidence for the pathway: by sequence model
